Metal-Ions (cpd29402) in ModelSEED biochemistry

Formed in:
- Metal-Ions [outside] <=> Metal-Ions [inside] (rxn29252)